Biomass and maintenance functions in Escherichia coli O127:H6 str. E2348/69
Subsystem of iE2348C_1286, a genome-scale metabolic model of Escherichia coli O127:H6 str. E2348/69. It holds 4 reactions and 1 gene.

- 0.000223 10-Formyltetrahydrofolate [cytosol] + 0.000223 2-Demethylmenaquinol 8 [cytosol] + 2.5e-05 [2Fe-2S] iron-sulfur cluster [cytosol] + 0.000248 [4Fe-4S] iron-sulfur cluster [cytosol] + 0.000223 5-Methyltetrahydrofolate [cytosol] + 0.000279 Acetyl-CoA [cytosol] + 0.000223 Adenosylcobalamin [cytosol] + 0.499149 L-Alanine [cytosol] + 0.000223 S-Adenosyl-L-methionine [cytosol] + 0.28742 L-Arginine [cytosol] + 0.234232 L-Asparagine [cytosol] + 0.234232 L-Aspartate [cytosol] + 54.12 ATP [cytosol] + 0.000116 Bis-molybdopterin guanine dinucleotide [cytosol] + 2e-06 Biotin [cytosol] + 0.004952 Calcium [cytosol] + 0.000223 Chorismate [cytosol] + 0.004952 Chloride [cytosol] + 0.002944 Cardiolipin (tetrahexadecanoyl, n-C16:0) [periplasm] + 0.00229 Cardiolipin (tetrahexadec-9-enoyl, n-C16:1) [periplasm] + 0.00118 Cardiolipin (tetraoctadec-11-enoyl, n-C18:1) [periplasm] + 0.000168 CoA [cytosol] + 2.4e-05 Co2+ [cytosol] + 0.008151 Core oligosaccharide lipid A [extracellular space] + 0.129799 CTP [cytosol] + 0.000674 Copper [cytosol] + 0.088988 L-Cysteine [cytosol] + 0.024805 DATP [cytosol] + 0.025612 DCTP [cytosol] + 0.025612 DGTP [cytosol] + 0.024805 DTTP [cytosol] + 0.000223 Enterochelin [cytosol] + 0.000223 FAD [cytosol] + 0.006388 Fe2+ [cytosol] + 0.007428 Iron (Fe3+) [cytosol] + 0.255712 L-Glutamine [cytosol] + 0.255712 L-Glutamate [cytosol] + 0.595297 Glycine [cytosol] + 0.154187 Glycogen [cytosol] + 0.000223 Reduced glutathione [cytosol] + 0.209121 GTP [cytosol] + 48.7529 H2O [cytosol] + 0.000223 Heme O [cytosol] + 0.092056 L-Histidine [cytosol] + 0.282306 L-Isoleucine [cytosol] + 0.18569 Potassium [cytosol] + 0.437778 L-Leucine [cytosol] + 3e-06 Lipoate (protein bound) [cytosol] + 0.333448 L-Lysine [cytosol] + 3.1e-05 Malonyl CoA [cytosol] + 0.149336 L-Methionine [cytosol] + 0.008253 Magnesium [cytosol] + 0.000223 5,10-Methylenetetrahydrofolate [cytosol] + 0.000658 Manganese [cytosol] + 7e-06 Molybdate [cytosol] + 7e-06 Molybdopterin cytosine dinucleotide [cytosol] + 7e-06 Molybdopterin guanine dinucleotide [cytosol] + 0.000223 Menaquinol 8 [cytosol] + 0.001345 Two linked disacharide tripeptide murein units (uncrosslinked, middle of chain) [periplasm] + 0.000605 Two disacharide linked murein units, tripeptide crosslinked tetrapeptide (A2pm->D-ala) (middle of chain) [periplasm] + 0.005381 Two linked disacharide tetrapeptide murein units (uncrosslinked, middle of chain) [periplasm] + 0.005448 Two disacharide linked murein units, tetrapeptide corsslinked tetrapeptide (A2pm->D-ala) (middle of chain) [periplasm] + 0.000673 Three disacharide linked murein units (tetrapeptide crosslinked tetrapeptide (A2pm->D-ala) & tetrapeptide corsslinked tetrapeptide (A2pm->D-ala)) (middle of chain) [periplasm] + 0.001787 NAD+ [cytosol] + 4.5e-05 NADH [cytosol] + 0.000112 NADP+ [cytosol] + 0.000335 NADPH [cytosol] + 0.012379 Ammonium [cytosol] + 0.000307 Nickel [cytosol] + 0.012366 Phosphatidylethanolamine (dihexadecanoyl, n-C16:0) [cytosol] + 0.031798 Phosphatidylethanolamine (dihexadecanoyl, n-C16:0) [periplasm] + 0.009618 Phosphatidylethanolamine (dihexadec-9enoyl, n-C16:1) [cytosol] + 0.024732 Phosphatidylethanolamine (dihexadec-9enoyl, n-C16:1) [periplasm] + 0.004957 Phosphatidylethanolamine (dioctadec-11-enoyl, n-C18:1) [cytosol] + 0.012747 Phosphatidylethanolamine (dioctadec-11-enoyl, n-C18:1) [periplasm] + 0.005707 Phosphatidylglycerol (dihexadecanoyl, n-C16:0) [cytosol] + 0.004892 Phosphatidylglycerol (dihexadecanoyl, n-C16:0) [periplasm] + 0.004439 Phosphatidylglycerol (dihexadec-9-enoyl, n-C16:1) [cytosol] + 0.003805 Phosphatidylglycerol (dihexadec-9-enoyl, n-C16:1) [periplasm] + 0.002288 Phosphatidylglycerol (dioctadec-11-enoyl, n-C18:1) [cytosol] + 0.001961 Phosphatidylglycerol (dioctadec-11-enoyl, n-C18:1) [periplasm] + 0.180021 L-Phenylalanine [cytosol] + 0.000223 Protoheme [cytosol] + 0.214798 L-Proline [cytosol] + 0.03327 Putrescine [cytosol] + 0.000223 Pyridoxal 5'-phosphate [cytosol] + 0.000223 Ubiquinol-8 [cytosol] + 0.000223 Riboflavin [cytosol] + 0.209684 L-Serine [cytosol] + 0.000223 Siroheme [cytosol] + 0.004126 Sulfate [cytosol] + 0.006744 Spermidine [cytosol] + 9.8e-05 Succinyl-CoA [cytosol] + 0.000223 5,6,7,8-Tetrahydrofolate [cytosol] + 0.000223 Thiamine diphosphate [cytosol] + 0.246506 L-Threonine [cytosol] + 0.055234 L-Tryptophan [cytosol] + 0.133993 L-Tyrosine [cytosol] + 5.5e-05 Undecaprenyl diphosphate [cytosol] + 0.140101 UTP [cytosol] + 0.411184 L-Valine [cytosol] + 0.000324 Zinc [cytosol] → 53.95 ADP [cytosol] + 53.95 H+ [cytosol] + 53.9459 Phosphate [cytosol] + 0.749831 Diphosphate [cytosol]. E. coli biomass objective function (iJO1366) - WT - with 53.95 GAM estimate, no gene assigned.
- 0.000223 10-Formyltetrahydrofolate [cytosol] + 2.6e-05 [2Fe-2S] iron-sulfur cluster [cytosol] + 0.000223 2-Octaprenyl-6-hydroxyphenol [cytosol] + 0.00026 [4Fe-4S] iron-sulfur cluster [cytosol] + 0.513689 L-Alanine [cytosol] + 0.000223 S-Adenosyl-L-methionine [cytosol] + 0.295792 L-Arginine [cytosol] + 0.241055 L-Asparagine [cytosol] + 0.241055 L-Aspartate [cytosol] + 54.1248 ATP [cytosol] + 0.000122 Bis-molybdopterin guanine dinucleotide [cytosol] + 2e-06 Biotin [cytosol] + 0.005205 Calcium [cytosol] + 0.005205 Chloride [cytosol] + 0.000576 CoA [cytosol] + 2.5e-05 Co2+ [cytosol] + 0.133508 CTP [cytosol] + 0.000709 Copper [cytosol] + 0.09158 L-Cysteine [cytosol] + 0.026166 DATP [cytosol] + 0.027017 DCTP [cytosol] + 0.027017 DGTP [cytosol] + 0.026166 DTTP [cytosol] + 0.000223 FAD [cytosol] + 0.006715 Fe2+ [cytosol] + 0.007808 Iron (Fe3+) [cytosol] + 0.26316 L-Glutamine [cytosol] + 0.26316 L-Glutamate [cytosol] + 0.612638 Glycine [cytosol] + 0.215096 GTP [cytosol] + 48.6015 H2O [cytosol] + 0.094738 L-Histidine [cytosol] + 0.290529 L-Isoleucine [cytosol] + 0.195193 Potassium [cytosol] + 0.019456 KDO(2)-lipid IV(A) [extracellular space] + 0.450531 L-Leucine [cytosol] + 0.343161 L-Lysine [cytosol] + 0.153686 L-Methionine [cytosol] + 0.008675 Magnesium [cytosol] + 0.000223 5,10-Methylenetetrahydrofolate [cytosol] + 0.000691 Manganese [cytosol] + 7e-06 Molybdate [cytosol] + 0.013894 Two disacharide linked murein units, pentapeptide crosslinked tetrapeptide (A2pm->D-ala) (middle of chain) [periplasm] + 0.001831 NAD+ [cytosol] + 0.000447 NADP+ [cytosol] + 0.013013 Ammonium [cytosol] + 0.000323 Nickel [cytosol] + 0.017868 Phosphatidylethanolamine (dihexadecanoyl, n-C16:0) [cytosol] + 0.045946 Phosphatidylethanolamine (dihexadecanoyl, n-C16:0) [periplasm] + 0.054154 Phosphatidylethanolamine (dihexadec-9enoyl, n-C16:1) [cytosol] + 0.02106 Phosphatidylethanolamine (dihexadec-9enoyl, n-C16:1) [periplasm] + 0.185265 L-Phenylalanine [cytosol] + 0.000223 Protoheme [cytosol] + 0.221055 L-Proline [cytosol] + 0.000223 Pyridoxal 5'-phosphate [cytosol] + 0.000223 Riboflavin [cytosol] + 0.215792 L-Serine [cytosol] + 0.000223 Siroheme [cytosol] + 0.004338 Sulfate [cytosol] + 0.000223 5,6,7,8-Tetrahydrofolate [cytosol] + 0.000223 Thiamine diphosphate [cytosol] + 0.253687 L-Threonine [cytosol] + 0.056843 L-Tryptophan [cytosol] + 0.137896 L-Tyrosine [cytosol] + 5.5e-05 Undecaprenyl diphosphate [cytosol] + 0.144104 UTP [cytosol] + 0.423162 L-Valine [cytosol] + 0.000341 Zinc [cytosol] → 53.95 ADP [cytosol] + 53.95 H+ [cytosol] + 53.9457 Phosphate [cytosol] + 0.773903 Diphosphate [cytosol]. E. coli biomass objective function (iJO1366) - core - with 53.95 GAM estimate, no gene assigned.
- ATP + H2O → ADP + H+ + Phosphate in the cytosol. ATP maintenance requirement (EC 3.6.1.5, 3.6.3.34, 3.6.3.20, 3.6.3.53, 3.6.3.8, 3.6.3.32, 3.6.4.12, 3.6.3.48, 3.6.3.40, 3.6.3.9, 3.6.3.23, 3.6.3.22, 3.6.3.54, 3.6.3.1, 3.6.1.8, 3.6.3.29, 3.6.3.17, 3.6.3.50, 3.6.3.39, 3.6.3.19, 3.6.3.4, 3.6.3.35, 3.6.3.16, 3.6.4.4, 3.6.3.37, 3.6.4.8, 3.6.3.31, 3.6.3.6, 3.6.4.5, 3.6.3.52, 3.6.3.2, 3.6.3.14, 3.6.3.51, 3.6.3.25, 3.6.3.38, 3.6.3.33, 3.6.3.43, 3.6.4.10, 3.6.4.13, 3.6.3.3, 3.6.3.10, 3.6.3.24, 3.6.3.44, 3.6.3.15, 3.6.3.5, 3.6.1.3, 3.6.1.15, 3.6.4.2, 3.6.4.3, 3.6.3.42, 3.6.3.11, 3.6.3.28, 3.6.3.30, 3.6.4.1, 3.6.4.11, 3.6.3.47, 3.6.4.6, 3.6.3.36, 3.6.3.21, 3.6.3.12, 3.6.3.18, 3.6.3.26, 3.6.3.27, 3.6.3.7, 3.6.4.9, 3.6.4.7, 3.6.3.46, 3.6.3.41, 3.6.3.49), no gene assigned.
- ATP + H2O → ADP + H+ + Phosphate in the cytosol. Nucleoside-triphosphatase (ATP) (EC 3.6.1.5, 3.6.3.34, 3.6.3.20, 3.6.3.53, 3.6.3.8, 3.6.3.32, 3.6.4.12, 3.6.3.48, 3.6.3.40, 3.6.3.9, 3.6.3.23, 3.6.3.22, 3.6.3.54, 3.6.3.1, 3.6.1.8, 3.6.3.29, 3.6.3.17, 3.6.3.50, 3.6.3.39, 3.6.3.19, 3.6.3.4, 3.6.3.35, 3.6.3.16, 3.6.4.4, 3.6.3.37, 3.6.4.8, 3.6.3.31, 3.6.3.6, 3.6.4.5, 3.6.3.52, 3.6.3.2, 3.6.3.14, 3.6.3.51, 3.6.3.25, 3.6.3.38, 3.6.3.33, 3.6.3.43, 3.6.4.10, 3.6.4.13, 3.6.3.3, 3.6.3.10, 3.6.3.24, 3.6.3.44, 3.6.3.15, 3.6.3.5, 3.6.1.3, 3.6.1.15, 3.6.4.2, 3.6.4.3, 3.6.3.42, 3.6.3.11, 3.6.3.28, 3.6.3.30, 3.6.4.1, 3.6.4.11, 3.6.3.47, 3.6.4.6, 3.6.3.36, 3.6.3.21, 3.6.3.12, 3.6.3.18, 3.6.3.26, 3.6.3.27, 3.6.3.7, 3.6.4.9, 3.6.4.7, 3.6.3.46, 3.6.3.41, 3.6.3.49), encoded by E2348C_RS24150.